Relations of Homo sapiens MME in Comparative Toxicogenomics Database, through Pathway Commons
Pathway Commons computed the links between genes from records about chemicals. Many just mean that two genes share a chemical or a treatment in the cited papers.

MME controls expression of ABCB1; BIN1.
MME has its expression controlled by CSF3 [PMID 12627849]; HIF1A [PMID 23138928]; NOG [PMID 27188386].
MME has its state changed by ABCB1 [PMID 25673500, 25728017, 32946573]; ALAD [PMID 16341691, 19515364, 20510440, 25673500, 25728017, 30025905 and 1 more]; ALDH2 [PMID 25673500, 28212632]; BACH1 [PMID 25673500, 36096218]; CES1 [PMID 2144260, 19934029, 25176015, 26817948, 26990595, 27302413 and 3 more]; GCLC [PMID 19515364, 25673500]; GCLM [PMID 18560528, 21925580, 25673500, 25728017]; GSS [PMID 21967774, 25673500]; GSTA1 [PMID 19515364, 25673500]; GSTM1 [PMID 19515364, 25673500, 25728017]; GSTP1 [PMID 18560528, 19515364, 21967774, 25673500]; GSTT1 [PMID 19515364, 21967774, 25673500, 25728017]; HECTD4 [PMID 25673500, 28212632]; MT1A [PMID 19515364, 22233731, 25673500]; MT1M [PMID 22233731, 25673500]; MT2A [PMID 22005883, 22233731, 25673500]; MT4 [PMID 19515364, 25673500]; MYL2 [PMID 25673500, 28212632]; SELENOP [PMID 21967774, 25673500]; SLC11A2 [PMID 25483413, 25673500, 25772431]; SLC22A8 [PMID 25673500, 32946573]; SLC3A2 [PMID 25673500, 28786956]; SLC4A7 [PMID 17687451, 25673500]; STIM1 [PMID 24953315, 25673500]; TRPC1 [PMID 24953315, 25673500].
MME has its state changed by VDR [PMID 19515364, 20692022, 23433214, 25673500, 25728017].
MME is affected by 17beta-estradiol [PMID 16202921, 19619570, 21185374, 25878060]; 17beta-hydroxy-17-methylestra-4,9,11-trien-3-one [PMID 17220478]; 2,2',5,5'-tetrachlorobiphenyl [PMID 36804509]; 2,3,7,8-tetrachlorodibenzodioxine [PMID 16704738, 17586704, 19619570, 21215274, 22298810, 26377647 and 3 more]; 4,4'-sulfonyldiphenol [PMID 31601247, 34186270]; 8-Br-cAMP [PMID 22079614]; Aflatoxin B2 alpha [PMID 30157460]; Anti-Asthmatic Agents [PMID 9160837]; Arsenic [PMID 28793237, 32525701]; Bisphenol B [PMID 34186270]; CGP 52608 [PMID 28238834]; DDT [PMID 35946953]; Delta(9)-tetrahydrocannabinol [PMID 29691375]; FR900359 [PMID 37730182]; Mercury [PMID 25673500]; Nicotine [PMID 23825647]; Resveratrol [PMID 16162502]; S-(1,2-dichlorovinyl)-L-cysteine [PMID 35811015]; Thiorphan [PMID 3481337, 3519939, 16085334, 16405511]; acrolein [PMID 32699268, 32845096]; aflatoxin B1 [PMID 27153756, 30157460]; all-trans-retinoic acid [PMID 12627849, 21934132]; alpha-pinene [PMID 32699268]; aristolochic acid A [PMID 33212167]; benzo[a]pyrene [PMID 20064835, 21839799, 27901495].
MME is affected by benzo[e]pyrene [PMID 30157460]; bicalutamide [PMID 15790403]; bis(2-ethylhexyl) phthalate [PMID 31163220]; bisphenol A [PMID 20678512, 30816183, 31601247, 32528016, 34186270]; bisphenol F [PMID 34186270]; candoxatrilat [PMID 16085334, 18084312]; cobalt dichloride [PMID 19320972, 23138928]; curcumin [PMID 17198877]; cyclosporin A [PMID 20106945]; dioxygen [PMID 23138928, 24236059]; dorsomorphin [PMID 27188386]; doxorubicin [PMID 16997790, 29803840]; entinostat [PMID 26272509, 27188386]; folic acid [PMID 17320366]; fulvestrant [PMID 16202921]; hydralazine [PMID 17183730]; lead(0) [PMID 21315759, 25673500]; lipopolysaccharide [PMID 35811015]; methapyrilene [PMID 30157460]; niclosamide [PMID 29480568]; omapatrilat [PMID 18084312]; ozone [PMID 32699268, 32845096, 35430440]; paracetamol [PMID 29067470, 33387578]; perfluorooctane-1-sulfonic acid [PMID 27153767]; phenylmercury acetate [PMID 27188386].
MME is affected by phorbol 13-acetate 12-myristate [PMID 16997790]; potassium chromate [PMID 22714537]; potassium dichromate [PMID 23718831]; progesterone [PMID 18070364, 21795739]; silicon dioxide [PMID 24831964]; sodium arsenite [PMID 22714537, 34032870]; temozolomide [PMID 31758290]; tert-butyl hydroperoxide [PMID 15336504]; trichostatin A [PMID 24935251]; triclosan [PMID 30510588]; valproic acid [PMID 17183730, 23179753, 24383497, 26272509, 27188386, 28001369]; volatile organic compound [PMID 32699268].
MME is in a complex with HIF1A; NDRG1; RORA.